Ubiquitin carboxyl-terminal hydrolase 26 (gene USP26, UniProt Q9BXU7, HMDBP10128); also called Deubiquitinating enzyme 26, Ubiquitin thiolesterase 26, Ubiquitin-specific-processing protease 26

Organism: Homo sapiens
Type: enzyme
EC: 3.4.19.12
Location: Nucleus
General function: Involved in ubiquitin thiolesterase activity
Specific function: Involved in the ubiquitin-dependent proteolytic pathway in conjunction with the 26S proteasome. Deubiquinates the androgen receptor and regulates the androgen receptor signaling pathway
Domains: UCH (PF00443)

Associated metabolites
Water

Gene Ontology
Function: ubiquitin thiolesterase activity; thiolester hydrolase activity; hydrolase activity; catalytic activity; hydrolase activity, acting on ester bonds
Process: metabolic process; catabolic process; macromolecule catabolic process; cellular macromolecule catabolic process; modification-dependent macromolecule catabolic process; modification-dependent protein catabolic process; ubiquitin-dependent protein catabolic process

References
PMID 15489334, PMID 15772651, PMID 11279525, PMID 20501646, PMID 15970005, PMID 18377898, PMID 18927127